# EPHB6
Organism: Homo sapiens
Identifier: F8WCM8

Regulation collected from pathway and interaction resources:
1. EFNB1 (Ephrin-B1) acts on EPHB6 [EMBRACE, Ramilowski2015; PMID 11713248]
2. EFNB2 (Ephrin-B2) acts on EPHB6 [EMBRACE, Ramilowski2015; PMID 10648835]
3. Signalling regulators without a cited paper, each acts on EPHB6: EFNA1, EFNA3, EFNA4-EFNA3, EFNB3 [EMBRACE]; EFNA5 [EMBRACE, Ramilowski2015]

Intercellular roles and location: cell surface, cell surface ligand, intracellular, receptor